bri (ZFIN:ZDB-GENE-070117-2496)
GO-CAM causal activity model. Organism: Danio rerio.

Annotated activities:
- ZDB-GENE-070117-2496 acts causally upstream of or within developmental pigmentation [mutant phenotype: PMID 9007256]
- ZDB-GENE-070117-2496 acts causally upstream of or within pteridine biosynthetic process [mutant phenotype: PMID 9007257]